Text mining of the figure suggests these Homo sapiens genes: GPR162, MAPK11, FRMD6, MAPK8, MAPK12, TNFSF14, MAPK1, MAPK3, MAPK13, SOD3, SOD2, MRRF, TXN, SOD1, MAPK10, MAPK14, MAPK9

Caption: Possible signal transduction pathways of photosynthetic redox signals. The three plant cell compartments are depicted schematically: chloroplast (light green), cytosol (light yellow) and nucleus (blue). Redox signals generated within the electron transport chain (dark green) or by generation of ROS initiate signalling pathways that activate or repress specific target genes in the nucleus (for details see text). Thin black arrows represent electron transport. ROS are generated as by-products of photosynthesis, e.g. by transfer of electrons from PSI or reduced ferredoxin (Fd) to oxygen-generating superoxide (Mehler reaction). This is detoxified by superoxide dismutase (SOD) to hydrogen peroxide (H2O2). Hydrogen peroxide can be reduced to water by ascorbate peroxidases using ascorbate as the electron donor, and requiring glutathione (GSH) to restore the electron donor. Unscavenged H2O2 is able to diffuse across the chloroplast envelope and is thought to start MAP kinase cascades in the cytosol. Electrons from PSI are also transferred to thioredoxin (Trx), which can affect LHCII phosphorylation (state transitions) and plastid gene expression and possibly also nuclear gene expression. Glutathione synthesis might be another pathway by which stress signals can directly leave the plastid. Another ROS, singlet oxygen (1O2), is generated at PSII. Because of its short half-life it requires additional signalling components, Executer 1 and 2 (EX1, EX2). The plastoquinone pool is the origin for at least two redox signalling pathways that are active under low or high light and which are targeted to plastid and nuclear gene expression machineries. Perception of the redox signal requires a proposed redox responsive factor (RRF). An important sensor for the PQ redox state represents the thylakoid kinase STN7 (possibly in conjunction with STN8). Present data point to the involvement of a phosphorylation cascade in PQ redox signal transduction. Red arrows, redox signals by components that directly leave the plastid; black arrows, redox signals that are mediated by unknown components. Proteins are indicated by orange.
Paper: Potential regulation of gene expression in photosynthetic cells by redox and energy state: approaches towards better understanding. T. Pfannschmidt, et al. Ann Bot. 2009 Feb;103(4):599-607. PMC2707342, Fig. 2
Pathway figure: Possible signal transduction pathways of photosynthetic redox signals
